An enzyme

Reaction:
* (E)-4-hydroxy-3-methylbut-2-en-1-yl diphosphate + H2O + 2 oxidized ferredoxin = 2-C-methyl-D-erythritol 2,4-cyclodiphosphate + 2 reduced ferredoxin

Reactions in KEGG:
* 2-C-Methyl-D-erythritol 2,4-cyclodiphosphate + 2 Reduced ferredoxin <=> 1-Hydroxy-2-methyl-2-butenyl 4-diphosphate + H2O + 2 Oxidized ferredoxin (R08689)

Substrates:
* (E)-4-hydroxy-3-methylbut-2-en-1-yl diphosphate; H2O; oxidized ferredoxin

Products:
* 2-C-methyl-D-erythritol 2,4-cyclodiphosphate; reduced ferredoxin

Pathways:
* Terpenoid backbone biosynthesis (map00900)
* Metabolic pathways (map01100)
* Biosynthesis of secondary metabolites (map01110)

Name of this enzyme: (E)-4-hydroxy-3-methylbut-2-enyl-diphosphate synthase (ferredoxin)
EC 1.17.7.1
Class: Oxidoreductases > Acting on CH or CH2 groups > With an iron-sulfur protein as acceptor
Systematic name: (E)-4-hydroxy-3-methylbut-2-en-1-yl-diphosphate:oxidized ferredoxin oxidoreductase
Also called: 4-hydroxy-3-methylbut-2-en-1-yl diphosphate synthase (ambiguous); (E)-4-hydroxy-3-methylbut-2-en-1-yl-diphosphate:protein-disulfide oxidoreductase (hydrating) (incorrect); (E)-4-hydroxy-3-methylbut-2-enyl diphosphate synthase (ambiguous); gcpE (gene name); ISPG (gene name); (E)-4-hydroxy-3-methylbut-2-enyl-diphosphate synthase

Comment:
* An iron-sulfur protein found in plant chloroplasts and cyanobacteria that contains a [4Fe-4S] cluster [1]. Forms part of an alternative non-mevalonate pathway for isoprenoid biosynthesis. Bacteria have a similar enzyme that uses flavodoxin rather than ferredoxin (cf. EC 1.17.7.3). The enzyme from the plant Arabidopsis thaliana is active with photoreduced 5-deazaflavin but not with flavodoxin [1].

Orthologs:
* (E)-4-hydroxy-3-methylbut-2-enyl-diphosphate synthase (gcpE, ispG, K03526): Arabidopsis HDS; E. coli ispG

History:
* EC 1.17.7.1 created 2003 as EC 1.17.4.3, transferred 2009 to EC 1.17.7.1, modified 2014

References:
* Okada K and Hase T. Cyanobacterial non-mevalonate pathway: (E)-4-hydroxy-3-methylbut-2-enyl diphosphate synthase interacts with ferredoxin in Thermosynechococcus elongatus BP-1. J Biol Chem 280:20672-9 (2005) PMID:15792953
* Seemann M et al. Isoprenoid biosynthesis in chloroplasts via the methylerythritol phosphate pathway: the (E)-4-hydroxy-3-methylbut-2-enyl diphosphate synthase (GcpE) from Arabidopsis thaliana is a [4Fe-4S] protein. J Biol Inorg Chem 10:131-7 (2005) PMID:15650872
* Seemann M et al. Isoprenoid biosynthesis through the methylerythritol phosphate pathway: the (E)-4-hydroxy-3-methylbut-2-enyl diphosphate synthase (GcpE) is a [4Fe-4S] protein. Angew Chem Int Ed Engl 41:4337-9 (2002) PMID:12434382
* Seemann M et al. Isoprenoid biosynthesis in plant chloroplasts via the MEP pathway: direct thylakoid/ferredoxin-dependent photoreduction of GcpE/IspG. FEBS Lett 580:1547-52 (2006) PMID:16480720
